FW0622 biosynthetic gene cluster from Verrucosispora sp. FIM060022 (MIBiG BGC0002690)

Organism: Verrucosispora sp. FIM060022 (NCBI taxon 1479020)
Biosynthetic class: other
Locus: RQIV01000011.1, positions 127607-139415
Annotation: completeness unknown, quality questionable.

Compounds
- FW0622: bioactivity: siderophore

Genes, in cluster order
- EG812_24945 (RUL90625.1): LacI family transcriptional regulator. predicted role: regulatory
- EG812_24950 (RUL90626.1): hypothetical protein
- EG812_24955 (RUL90627.1): aminoglycoside phosphotransferase family protein. predicted role: biosynthetic, additional; domains APH
- EG812_24960 (RUL90628.1): IucA/IucC family siderophore biosynthesis protein. predicted role: biosynthetic; domains IucA_IucC
- EG812_24965 (RUL90629.1): N-acetyltransferase. predicted role: biosynthetic, additional
- EG812_24970 (RUL90691.1): alcaligin biosynthesis protein. predicted role: biosynthetic, additional; domains Pyr_redox_2
- EG812_24975 (RUL90630.1): aminotransferase class V-fold PLP-dependent enzyme. predicted role: biosynthetic, additional; domain order Aminotran_5
- EG812_24980 (RUL90631.1): ABC transporter substrate-binding protein. predicted role: transport

References: PMID 31075998, doi:10.1080/14786419.2019.1608541